# HECT E3 ligase
Type: protein family
Organism: Homo sapiens
Identifier: SIGNOR-PF104
Members: WWP2, AREL1, UBR5, HERC2, NEDD4, UBE3A, TRIP12, HERC3, UBE3C, HERC1, HERC4, HECTD3, HECTD2, HECW1, G2E3, UBE3B, HUWE1, HERC6, HACE1, ITCH, NEDD4L, WWP1, SMURF2, SMURF1, HECW2, HERC5, HECTD1, HECTD4

Targets:
1. HECT E3 ligase (protein family) is a component of Ub:HECT_E3 (complex). PMID 34199813